An enzyme

## Reaction
* arachidonate + O2 = (5Z,8Z,11Z,13E)-(15S)-15-hydroperoxyicosa-5,8,11,13-tetraenoate

## Reactions in KEGG
* Linoleate + Oxygen <=> (9Z,11E)-(13S)-13-Hydroperoxyoctadeca-9,11-dienoic acid (R03626)
* Arachidonate + Oxygen <=> 15(S)-HPETE (R01593)

## Substrates
* arachidonate; O2

## Products
* (5Z,8Z,11Z,13E)-(15S)-15-hydroperoxyicosa-5,8,11,13-tetraenoate

## Pathways
* Arachidonic acid metabolism (map00590)
* Linoleic acid metabolism (map00591)
* Metabolic pathways (map01100)

This enzyme is arachidonate 15-lipoxygenase.
EC 1.13.11.33
Class: Oxidoreductases > Acting on single donors with incorporation of molecular oxygen (oxygenases) > With incorporation of two atoms of oxygen
Systematic name: arachidonate:oxygen 15-oxidoreductase
Also called: 15-lipoxygenase; linoleic acid omega6-lipoxygenase; omega6 lipoxygenase

## Comment
* The product is rapidly reduced to the corresponding 15S-hydroxy compound.

## Orthologs
* arachidonate 15-lipoxygenase (second type) / 8-lipoxygenase (S-type) (ALOX15B, K08022): human ALOX15B
* arachidonate 15-lipoxygenase (loxA, K19246)
* arachidonate 15-lipoxygenase (ALOX15, K00460): human ALOX15

## History
* EC 1.13.11.33 created 1984

## References
* Bryant RW et al. Positional specificity of a reticulocyte lipoxygenase. Conversion of arachidonic acid to 15-S-hydroperoxy-eicosatetraenoic acid. J Biol Chem 257:6050-5 (1982) PMID:6804460
* Narumiya S and Salmon JA. Arachidonic acid-15-lipoxygenase from rabbit peritoneal polymorphonuclear leukocytes. Methods Enzymol 86:45-8 (1982) PMID:6813644
* Oliw EH and Sprecher H. Metabolism of polyunsaturated fatty acids by an (n - 6)-lipoxygenase associated with human ejaculates. Biochim Biophys Acta 1002:283-91 (1989) PMID:2496760
* Shibata D et al. Primary structure of soybean lipoxygenase-1. J Biol Chem 262:10080-5 (1987) PMID:3112136
